Organism: Mycobacterium marinum (strain ATCC BAA-535 / M)

Sub-pathway: 7,8-dihydroneopterin triphosphate from GTP
Step 1 of 1: GTP cyclohydrolase 1, gene folE (MMAR_5112), UniProt B2HJ53, EC 3.5.4.16
  GTP + H2O = 7,8-dihydroneopterin 3'-triphosphate + formate + H(+) [RHEA:17473]
  Evidence for the pathway: by sequence model

Pathway: 7,8-dihydroneopterin triphosphate biosynthesis (cofactor biosynthesis) in Mycobacterium marinum (strain ATCC BAA-535 / M).
